Pathway figure: CMV-induced embryonic mouse organ of Corti dysplasia: network architecture of dysfunctional lateral inhibition
Paper: CMV-induced embryonic mouse organ of Corti dysplasia: network architecture of dysfunctional lateral inhibition. Michael Melnick, et al. Birth Defects Res A Clin Mol Teratol. ;103(7):573-582. PMC4509978, F2
Candidate Homo sapiens genes, from OCR of the figure and alias matching: HEY2, ATOH1, FGFR3, HES5, FGF8, PROX1, JAG2, NOTCH1, PCNA
Candidate Mus musculus genes, from OCR of the figure and alias matching: sc, Hc, Hey2, Atoh1, Fgfr3, Hes5, Fgf8, Prox1, Csl, Jag2, Notch1, Cor, Pcna

Caption: See text for details. ——— = direct; – – – – = indirect; CoA= co-activator; CoR = co-repressor; Ub=ubiquitin.
